Organism: Homo sapiens

Regulation collected from pathway and interaction resources:
1. AR (Androgen receptor) regulates transcription of [this gene product] [HTRIdb; PMID 20610535]

Intercellular roles and location: intracellular

Target: CCDC190
Identifier: Q86UF4
Protein name: Coiled-coil domain-containing protein 190